A lipid-related gene of Macaca mulatta (LIPID MAPS Proteome Database).

Together, these records describe ZDHHC2, zinc finger, DHHC-type containing 2 (Macaca mulatta).